DTTP biosynthesis in Yersinia pestis bv. Antiqua (strain Nepal516)

Class: Pyrimidine metabolism

Member: Thymidylate synthase, gene thyA (YPN_2988), UniProt Q1CFB5, EC 2.1.1.45
  dUMP + (6R)-5,10-methylene-5,6,7,8-tetrahydrofolate = 7,8-dihydrofolate + dTMP [RHEA:12104]
  Location: Cytoplasm
  Function: Catalyzes the reductive methylation of 2'-deoxyuridine-5'-monophosphate (dUMP) to 2'-deoxythymidine-5'-monophosphate (dTMP) while utilizing 5,10-methylenetetrahydrofolate (mTHF) as the methyl donor and reductant in the reaction, yielding dihydrofolate (DHF) as a by-product. This enzymatic reaction provides an intracellular de novo source of dTMP, an essential precursor for DNA biosynthesis.
  Evidence for the pathway: by sequence model
